OR2W1: innate immunity interactions
Curated in InnateDB. Organism: Homo sapiens.

- APP interacts with OR2W1 (physical association). protein array, PMID 21832049
- EGR1 interacts with OR2W1 (physical association; OR2W1 dna). chromatin immunoprecipitation assay, prostate cancer cell line, PMID 19032775